# Ichthammol (JP18/USP)
KEGG drug D04493
Also called: Ichthymall (TN)

## Efficacy
* Anti-infective (topical)

## Classification
* Risk category of Japanese OTC drugs > Third-class OTC drugs > Inorganic and organic chemicals > Ichthammol
* Drugs listed in the Japanese Pharmacopoeia > Chemicals

## Cross-references
* CAS: 8029-68-3
* PubChem: 47206341
